Diguanylate cyclase DgcP (gene DGCP, UniProt Q9HT84, HMDBP12697)

Organism: Pseudomonas aeruginosa PAO1
EC: 2.7.7.65
Specific function: Catalyzes the synthesis of cyclic-di-GMP (c-di-GMP) via the condensation of 2 GTP molecules (PubMed:25809128). Cyclic-di-GMP is a second messenger which controls cell surface-associated traits in bacteria (PubMed:25118352). Localizes at the cell poles through interaction with FimV where it increases the local pools of c-di-GMP (By similarity).
Domains: GGDEF (PF00990)

Pathways:
3',5'-cyclic di-GMP biosynthesis

Gene Ontology:
Biological process: cell adhesion involved in single-species biofilm formation; negative regulation of bacterial-type flagellum-dependent cell motility
Cellular component: plasma membrane
Molecular function: metal ion binding; diguanylate cyclase activity; GTP binding

References:
PMID 10984043, PMID 25118352, PMID 25809128